Redox Regulation of Lipid Mobilization in Adipose Tissues
Redox Regulation of Lipid Mobilization in Adipose Tissues. Ursula Abou-Rjeileh, et al. Antioxidants (Basel). 2021 Jul;10(7):1090. PMC8301038, F2

Redox signaling and lipolysis. ROS and RNS alter lipolytic pathways at different points. (1) Growth hormone receptor: ROS, especially H2O2, production increases upon growth hormone (GH) binding to the growth hormone receptor, consequently activating β-adrenergic receptor (βAR), adenylyl cyclase (AC), and protein kinases downstream, increasing lipolysis. (2) β-adrenergic receptor: Adrenalin (Adr) binds to βAR and increases the production of ROS. O2•− and H2O2 also oxidize βAR, increasing adipocyte sensitivity to lipolysis. On the other hand, NO• suppresses βAR activation. (3) Natriuretic peptide receptor: O2•− and H2O2 produced upon activation of NPRA enhance the activation of βAR, AC, and cAMP synthesis, increasing lipolysis. (4) Nicotinamide adenine dinucleotide phosphate oxidase: NOX converts O2 to O2•− and H2O2. Moreover, insulin, through the production H2O2 by NOX4, inhibits PKA activation, reducing adrenergic stimulated lipolysis. (5) Protein kinase C (PKC): at high concentration, O2•− and H2O2 activate PKC through the release of diacylglycerol (DAG) or may inactivate it by impairing its substrate-binding affinity. At low concentrations, ROS activate PKC by oxidizing its structural cysteine residues. H2O2 activates PKC by increasing Ca2+ concentrations. (6) Protein kinase A (PKA): at high concentration, ROS inhibit cAMP-dependent PKA, but at low concentration, ROS prolong the activation of PKA by inhibiting the phosphatase that suppresses it. (7) Protein kinase G (PKG): it is currently unknown how ROS affect PKG activity in adipocytes. Black arrows represent the classic lipolytic pathway, blue arrows represent the production of ROS/RNS, and red arrows represent the effect (activation or inhibition) of ROS/RNS.

Candidate Homo sapiens genes, from OCR of the figure and alias matching: NOX4, INS, MAG
Candidate Mus musculus genes, from OCR of the figure and alias matching: Gh, Nox4, Mag, Tag
